Curated chemical-gene interactions, Comparative Toxicogenomics Database
Organism: Homo sapiens

The compound results in increased expression of mRNA:
- GCLC, GCLM, HMOX1, NQO1 (PMID 27511913)

The compound results in increased expression of protein:
- GCLC, HMOX1, NQO1 (PMID 27511913)

The compound results in increased phosphorylation of protein:
- GSK3B, MAPK1, MAPK3 (PMID 27511913)

The compound affects the localization of protein:
- NFE2L2 (PMID 27511913)

The compound results in decreased susceptibility to protein:
- TNF (PMID 24518543)

Interactions in context:
- the compound inhibits the reaction [tert-Butylhydroperoxide results in increased cleavage of CASP3 protein] (PMID 27511913)
- the compound inhibits the reaction [TNF protein results in increased expression of FOS protein] (PMID 24518543)
- the compound inhibits the reaction [TNF protein results in increased expression of ICAM1 mRNA] (PMID 24518543)
- the compound inhibits the reaction [TNF protein results in increased expression of ICAM1 protein] (PMID 24518543)
- the compound inhibits the reaction [TNF protein results in increased expression of JUN protein] (PMID 24518543)
- the compound inhibits the reaction [tert-Butylhydroperoxide affects the localization of NFE2L2 protein] (PMID 27511913)
- the compound inhibits the reaction [TNF protein results in increased degradation of NFKBIA protein] (PMID 24518543)
- the compound inhibits the reaction [TNF protein results in increased expression of NOS2 mRNA] (PMID 24518543)
- the compound inhibits the reaction [TNF protein results in increased expression of NOS2 protein] (PMID 24518543)
- the compound inhibits the reaction [tert-Butylhydroperoxide results in increased cleavage of PARP1 protein] (PMID 27511913)
- the compound inhibits the reaction [TNF protein results in increased expression of PTGS2 mRNA] (PMID 24518543)
- the compound inhibits the reaction [TNF protein results in increased expression of PTGS2 protein] (PMID 24518543)
- the compound inhibits the reaction [TNF protein results in increased expression of RELA protein] (PMID 24518543)
- the compound inhibits the reaction [TNF protein results in increased expression of VCAM1 mRNA] (PMID 24518543)
- the compound inhibits the reaction [TNF protein results in increased expression of VCAM1 protein] (PMID 24518543)

Effects on cell and tissue processes:
- the compound inhibits the reaction [[tert-Butylhydroperoxide results in increased cleavage of CASP3 protein] which results in increased apoptotic process], in Hep G2 Cells (PMID 27511913)
- the compound inhibits the reaction [[tert-Butylhydroperoxide results in increased cleavage of PARP1 protein] which results in increased apoptotic process], in Hep G2 Cells (PMID 27511913)
- the compound inhibits the reaction [TNF protein affects cell-cell adhesion], in Cell Line (PMID 24518543)
- GSK3B protein inhibits the reaction [the compound inhibits the reaction [tert-Butylhydroperoxide results in increased cell death]], in Hep G2 Cells (PMID 27511913)
- MAP2K1 protein inhibits the reaction [the compound inhibits the reaction [tert-Butylhydroperoxide results in increased cell death]], in Hep G2 Cells (PMID 27511913)
- the compound inhibits the reaction [tert-Butylhydroperoxide results in increased cell death], in Hep G2 Cells (PMID 27511913)
- NFE2L2 protein affects the reaction [the compound inhibits the reaction [tert-Butylhydroperoxide results in increased cell death]], in Hep G2 Cells (PMID 27511913)
- GSK3B protein inhibits the reaction [the compound inhibits the reaction [tert-Butylhydroperoxide results in decreased glutathione biosynthetic process]], in Hep G2 Cells (PMID 27511913)
- MAP2K1 protein inhibits the reaction [the compound inhibits the reaction [tert-Butylhydroperoxide results in decreased glutathione biosynthetic process]], in Hep G2 Cells (PMID 27511913)
- the compound inhibits the reaction [tert-Butylhydroperoxide results in decreased glutathione biosynthetic process], in Hep G2 Cells (PMID 27511913)
- the compound affects positive regulation of cAMP-dependent protein kinase activity, in Endothelial Cells, Cell Line (PMID 24518543)
- the compound inhibits the reaction [TNF protein affects positive regulation of cell adhesion molecule production], in Endothelial Cells, Cell Line (PMID 24518543)
- the compound inhibits the reaction [TNF protein affects positive regulation of CREB transcription factor activity], in Endothelial Cells, Cell Line (PMID 24518543)
- the compound inhibits the reaction [TNF protein affects positive regulation of NF-kappaB transcription factor activity], in Endothelial Cells, Cell Line (PMID 24518543)
- the compound inhibits the reaction [TNF protein affects positive regulation of nitric-oxide synthase biosynthetic process], in Endothelial Cells, Cell Line (PMID 24518543)
- the compound inhibits the reaction [tert-Butylhydroperoxide results in increased reactive oxygen species biosynthetic process], in Hep G2 Cells (PMID 27511913)

Compound: nectandrin-B (MeSH C524653)
